TRIM50
Organism: Homo sapiens
Identifier: Q86XT4
Protein name: E3 ubiquitin-protein ligase TRIM50

Regulation collected from pathway and interaction resources:
BIRC6+RPS27A complex activates TRIM50 [SIGNOR; PMID 34199813]
BIRC6+UBA52 complex activates TRIM50 [SIGNOR; PMID 34199813]
BIRC6+UBB complex activates TRIM50 [SIGNOR; PMID 34199813]
BIRC6+UBC complex activates TRIM50 [SIGNOR; PMID 34199813]
RPS27A+UBE2A complex activates TRIM50 [SIGNOR; PMID 34199813]
RPS27A+UBE2B complex activates TRIM50 [SIGNOR; PMID 34199813]
RPS27A+UBE2C complex activates TRIM50 [SIGNOR; PMID 34199813]
RPS27A+UBE2D1 complex activates TRIM50 [SIGNOR; PMID 34199813]
RPS27A+UBE2D2 complex activates TRIM50 [SIGNOR; PMID 34199813]
RPS27A+UBE2D3 complex activates TRIM50 [SIGNOR; PMID 34199813]
RPS27A+UBE2D4 complex activates TRIM50 [SIGNOR; PMID 34199813]
RPS27A+UBE2E1 complex activates TRIM50 [SIGNOR; PMID 34199813]
RPS27A+UBE2E2 complex activates TRIM50 [SIGNOR; PMID 34199813]
RPS27A+UBE2E3 complex activates TRIM50 [SIGNOR; PMID 34199813]
RPS27A+UBE2G1 complex activates TRIM50 [SIGNOR; PMID 34199813]
RPS27A+UBE2G2 complex activates TRIM50 [SIGNOR; PMID 34199813]
RPS27A+UBE2H complex activates TRIM50 [SIGNOR; PMID 34199813]
RPS27A+UBE2I complex activates TRIM50 [SIGNOR; PMID 34199813]
RPS27A+UBE2J1 complex activates TRIM50 [SIGNOR; PMID 34199813]
RPS27A+UBE2J2 complex activates TRIM50 [SIGNOR; PMID 34199813]
RPS27A+UBE2K complex activates TRIM50 [SIGNOR; PMID 34199813]
RPS27A+UBE2L3 complex activates TRIM50 [SIGNOR; PMID 34199813]
RPS27A+UBE2L5 complex activates TRIM50 [SIGNOR; PMID 34199813]
RPS27A+UBE2L6 complex activates TRIM50 [SIGNOR; PMID 34199813]
RPS27A+UBE2M complex activates TRIM50 [SIGNOR; PMID 34199813]
RPS27A+UBE2N complex activates TRIM50 [SIGNOR; PMID 34199813]
RPS27A+UBE2NL complex activates TRIM50 [SIGNOR; PMID 34199813]
RPS27A+UBE2Q1 complex activates TRIM50 [SIGNOR; PMID 34199813]
RPS27A+UBE2Q2 complex activates TRIM50 [SIGNOR; PMID 34199813]
RPS27A+UBE2R2 complex activates TRIM50 [SIGNOR; PMID 34199813]
RPS27A+UBE2S complex activates TRIM50 [SIGNOR; PMID 34199813]
RPS27A+UBE2T complex activates TRIM50 [SIGNOR; PMID 34199813]
RPS27A+UBE2U complex activates TRIM50 [SIGNOR; PMID 34199813]
RPS27A+UBE2V1 complex activates TRIM50 [SIGNOR; PMID 34199813]
RPS27A+UBE2V2 complex activates TRIM50 [SIGNOR; PMID 34199813]
RPS27A+UBE2W complex activates TRIM50 [SIGNOR; PMID 34199813]
RPS27A+UBE2Z complex activates TRIM50 [SIGNOR; PMID 34199813]
UBA52+UBE2A complex activates TRIM50 [SIGNOR; PMID 34199813]
UBA52+UBE2B complex activates TRIM50 [SIGNOR; PMID 34199813]
UBA52+UBE2C complex activates TRIM50 [SIGNOR; PMID 34199813]
UBA52+UBE2D1 complex activates TRIM50 [SIGNOR; PMID 34199813]
UBA52+UBE2D2 complex activates TRIM50 [SIGNOR; PMID 34199813]
UBA52+UBE2D3 complex activates TRIM50 [SIGNOR; PMID 34199813]
UBA52+UBE2D4 complex activates TRIM50 [SIGNOR; PMID 34199813]
UBA52+UBE2E1 complex activates TRIM50 [SIGNOR; PMID 34199813]
UBA52+UBE2E2 complex activates TRIM50 [SIGNOR; PMID 34199813]
UBA52+UBE2E3 complex activates TRIM50 [SIGNOR; PMID 34199813]
UBA52+UBE2G1 complex activates TRIM50 [SIGNOR; PMID 34199813]
UBA52+UBE2G2 complex activates TRIM50 [SIGNOR; PMID 34199813]
UBA52+UBE2H complex activates TRIM50 [SIGNOR; PMID 34199813]
UBA52+UBE2I complex activates TRIM50 [SIGNOR; PMID 34199813]
UBA52+UBE2J1 complex activates TRIM50 [SIGNOR; PMID 34199813]
UBA52+UBE2J2 complex activates TRIM50 [SIGNOR; PMID 34199813]
UBA52+UBE2K complex activates TRIM50 [SIGNOR; PMID 34199813]
UBA52+UBE2L3 complex activates TRIM50 [SIGNOR; PMID 34199813]
UBA52+UBE2L5 complex activates TRIM50 [SIGNOR; PMID 34199813]
UBA52+UBE2L6 complex activates TRIM50 [SIGNOR; PMID 34199813]
UBA52+UBE2M complex activates TRIM50 [SIGNOR; PMID 34199813]
UBA52+UBE2N complex activates TRIM50 [SIGNOR; PMID 34199813]
UBA52+UBE2NL complex activates TRIM50 [SIGNOR; PMID 34199813]
UBA52+UBE2Q1 complex activates TRIM50 [SIGNOR; PMID 34199813]
UBA52+UBE2Q2 complex activates TRIM50 [SIGNOR; PMID 34199813]
UBA52+UBE2R2 complex activates TRIM50 [SIGNOR; PMID 34199813]
UBA52+UBE2S complex activates TRIM50 [SIGNOR; PMID 34199813]
UBA52+UBE2T complex activates TRIM50 [SIGNOR; PMID 34199813]
UBA52+UBE2U complex activates TRIM50 [SIGNOR; PMID 34199813]
UBA52+UBE2V1 complex activates TRIM50 [SIGNOR; PMID 34199813]
UBA52+UBE2V2 complex activates TRIM50 [SIGNOR; PMID 34199813]
UBA52+UBE2W complex activates TRIM50 [SIGNOR; PMID 34199813]
UBA52+UBE2Z complex activates TRIM50 [SIGNOR; PMID 34199813]
UBB+UBE2A complex activates TRIM50 [SIGNOR; PMID 34199813]
UBB+UBE2B complex activates TRIM50 [SIGNOR; PMID 34199813]
UBB+UBE2C complex activates TRIM50 [SIGNOR; PMID 34199813]
UBB+UBE2D1 complex activates TRIM50 [SIGNOR; PMID 34199813]
UBB+UBE2D2 complex activates TRIM50 [SIGNOR; PMID 34199813]
UBB+UBE2D3 complex activates TRIM50 [SIGNOR; PMID 34199813]
UBB+UBE2D4 complex activates TRIM50 [SIGNOR; PMID 34199813]
UBB+UBE2E1 complex activates TRIM50 [SIGNOR; PMID 34199813]
UBB+UBE2E2 complex activates TRIM50 [SIGNOR; PMID 34199813]
UBB+UBE2E3 complex activates TRIM50 [SIGNOR; PMID 34199813]
UBB+UBE2G1 complex activates TRIM50 [SIGNOR; PMID 34199813]
UBB+UBE2G2 complex activates TRIM50 [SIGNOR; PMID 34199813]
UBB+UBE2H complex activates TRIM50 [SIGNOR; PMID 34199813]
UBB+UBE2I complex activates TRIM50 [SIGNOR; PMID 34199813]
UBB+UBE2J1 complex activates TRIM50 [SIGNOR; PMID 34199813]
UBB+UBE2J2 complex activates TRIM50 [SIGNOR; PMID 34199813]
UBB+UBE2K complex activates TRIM50 [SIGNOR; PMID 34199813]
UBB+UBE2L3 complex activates TRIM50 [SIGNOR; PMID 34199813]
UBB+UBE2L5 complex activates TRIM50 [SIGNOR; PMID 34199813]
UBB+UBE2L6 complex activates TRIM50 [SIGNOR; PMID 34199813]
UBB+UBE2M complex activates TRIM50 [SIGNOR; PMID 34199813]
UBB+UBE2N complex activates TRIM50 [SIGNOR; PMID 34199813]
UBB+UBE2NL complex activates TRIM50 [SIGNOR; PMID 34199813]
UBB+UBE2Q1 complex activates TRIM50 [SIGNOR; PMID 34199813]
UBB+UBE2Q2 complex activates TRIM50 [SIGNOR; PMID 34199813]
UBB+UBE2R2 complex activates TRIM50 [SIGNOR; PMID 34199813]
UBB+UBE2S complex activates TRIM50 [SIGNOR; PMID 34199813]
UBB+UBE2T complex activates TRIM50 [SIGNOR; PMID 34199813]
UBB+UBE2U complex activates TRIM50 [SIGNOR; PMID 34199813]
UBB+UBE2V1 complex activates TRIM50 [SIGNOR; PMID 34199813]
UBB+UBE2V2 complex activates TRIM50 [SIGNOR; PMID 34199813]
UBB+UBE2W complex activates TRIM50 [SIGNOR; PMID 34199813]
UBB+UBE2Z complex activates TRIM50 [SIGNOR; PMID 34199813]
UBC+UBE2A complex activates TRIM50 [SIGNOR; PMID 34199813]
UBC+UBE2B complex activates TRIM50 [SIGNOR; PMID 34199813]
UBC+UBE2C complex activates TRIM50 [SIGNOR; PMID 34199813]
UBC+UBE2D1 complex activates TRIM50 [SIGNOR; PMID 34199813]
UBC+UBE2D2 complex activates TRIM50 [SIGNOR; PMID 34199813]
UBC+UBE2D3 complex activates TRIM50 [SIGNOR; PMID 34199813]
UBC+UBE2D4 complex activates TRIM50 [SIGNOR; PMID 34199813]
UBC+UBE2E1 complex activates TRIM50 [SIGNOR; PMID 34199813]
UBC+UBE2E2 complex activates TRIM50 [SIGNOR; PMID 34199813]
UBC+UBE2E3 complex activates TRIM50 [SIGNOR; PMID 34199813]
UBC+UBE2G1 complex activates TRIM50 [SIGNOR; PMID 34199813]
UBC+UBE2G2 complex activates TRIM50 [SIGNOR; PMID 34199813]
UBC+UBE2H complex activates TRIM50 [SIGNOR; PMID 34199813]
UBC+UBE2I complex activates TRIM50 [SIGNOR; PMID 34199813]
UBC+UBE2J1 complex activates TRIM50 [SIGNOR; PMID 34199813]
UBC+UBE2J2 complex activates TRIM50 [SIGNOR; PMID 34199813]
UBC+UBE2K complex activates TRIM50 [SIGNOR; PMID 34199813]
UBC+UBE2L3 complex activates TRIM50 [SIGNOR; PMID 34199813]
UBC+UBE2L5 complex activates TRIM50 [SIGNOR; PMID 34199813]
UBC+UBE2L6 complex activates TRIM50 [SIGNOR; PMID 34199813]
UBC+UBE2M complex activates TRIM50 [SIGNOR; PMID 34199813]
UBC+UBE2N complex activates TRIM50 [SIGNOR; PMID 34199813]
UBC+UBE2NL complex activates TRIM50 [SIGNOR; PMID 34199813]
UBC+UBE2Q1 complex activates TRIM50 [SIGNOR; PMID 34199813]
UBC+UBE2Q2 complex activates TRIM50 [SIGNOR; PMID 34199813]
UBC+UBE2R2 complex activates TRIM50 [SIGNOR; PMID 34199813]
UBC+UBE2S complex activates TRIM50 [SIGNOR; PMID 34199813]
UBC+UBE2T complex activates TRIM50 [SIGNOR; PMID 34199813]
UBC+UBE2U complex activates TRIM50 [SIGNOR; PMID 34199813]
UBC+UBE2V1 complex activates TRIM50 [SIGNOR; PMID 34199813]
UBC+UBE2V2 complex activates TRIM50 [SIGNOR; PMID 34199813]
UBC+UBE2W complex activates TRIM50 [SIGNOR; PMID 34199813]
UBC+UBE2Z complex activates TRIM50 [SIGNOR; PMID 34199813]
Binding partners, no direction known: TRIM50 [HINT, HuRI, IntAct; PMID 22829933, 32296183]; UBE2D1 [HINT, HuRI; PMID 21143188, 31176697]; UBE2D2 [HINT, HuRI; PMID 21143188]; UBE2D4 [HINT, HuRI; PMID 21143188]; UBE2E2 [HINT, HuRI; PMID 21143188]; UBE2E3 [HINT, HuRI; PMID 21143188]

Intercellular roles and location: intracellular